OptFlux repository model iCM925: Lysine degradation
Organism: an organism that the file does not name
2 reactions and 2 genes.

1. APAAH
   amnpentam + h2o <=> amnpent + nh4  (cytoplasm)
   Genes: Cbei_4352

2. SACCD1x
   h2o + nad + saccrp-L <=> L2aadp6sa + glu-L + h + nadh  (cytoplasm)
   Genes: Cbei_4409